Chorismate biosynthesis in Nitrosomonas europaea (strain ATCC 19718 / CIP 103999 / KCTC 2705 / NBRC 14298)

Class: Metabolic intermediate biosynthesis

Sub-pathway: chorismate from D-erythrose 4-phosphate and phosphoenolpyruvate
Step 2 of 7: 3-dehydroquinate synthase, gene aroB (NE1981), UniProt Q82TB9, EC 4.2.3.4
  7-phospho-2-dehydro-3-deoxy-D-arabino-heptonate = 3-dehydroquinate + phosphate [RHEA:21968]
  Cofactors: NAD(+), Co(2+), Zn(2+)
  Location: Cytoplasm
  Evidence for the pathway: by sequence model
Step 3 of 7: 3-dehydroquinate dehydratase, gene aroQ (NE0651), UniProt Q82WL9, EC 4.2.1.10
  3-dehydroquinate = 3-dehydroshikimate + H2O [RHEA:21096]
  Evidence for the pathway: by sequence model
Step 4 of 7: Shikimate dehydrogenase (NADP(+)), gene aroE (NE1627), UniProt Q82U74, EC 1.1.1.25
  shikimate + NADP(+) = 3-dehydroshikimate + NADPH + H(+) [RHEA:17737]
  Function: Involved in the biosynthesis of the chorismate, which leads to the biosynthesis of aromatic amino acids. Catalyzes the reversible NADPH linked reduction of 3-dehydroshikimate (DHSA) to yield shikimate (SA).
  Evidence for the pathway: by sequence model
Step 5 of 7: Shikimate kinase, gene aroK (NE1980), UniProt Q82TC0, EC 2.7.1.71
  shikimate + ATP = 3-phosphoshikimate + ADP + H(+) [RHEA:13121]
  Cofactors: Mg(2+)
  Location: Cytoplasm
  Function: Catalyzes the specific phosphorylation of the 3-hydroxyl group of shikimic acid using ATP as a cosubstrate.
  Evidence for the pathway: by sequence model
Step 6 of 7: 3-phosphoshikimate 1-carboxyvinyltransferase, gene aroA (NE1964), UniProt Q82TD4, EC 2.5.1.19
  3-phosphoshikimate + phosphoenolpyruvate => 5-O-(1-carboxyvinyl)-3-phosphoshikimate + phosphate [RHEA:21256]
  Location: Cytoplasm
  Function: Catalyzes the transfer of the enolpyruvyl moiety of phosphoenolpyruvate (PEP) to the 5-hydroxyl of shikimate-3-phosphate (S3P) to produce enolpyruvyl shikimate-3-phosphate and inorganic phosphate.
  Evidence for the pathway: by sequence model
Step 7 of 7: Chorismate synthase, gene aroC (NE1877), UniProt Q82TK9, EC 4.2.3.5
  5-O-(1-carboxyvinyl)-3-phosphoshikimate = chorismate + phosphate [RHEA:21020]
  Cofactors: FMNH2
  Evidence for the pathway: by sequence model
